Curated lipid reactions of one Saccharomyces cerevisiae S288c enzyme (SwissLipids):

1. 1,2-diacyl-sn-glycero-3-phospho-1D-myo-inositol => 1,2-diacyl-sn-glycero-3-phospho-1D-myo-inositol (RHEA:38692)

Together, these records describe N0815 (Phosphatidylinositol transfer protein PDR17, P53844), Saccharomyces cerevisiae S288c.